3-[(1-Carboxyvinyl)oxy]benzoate (cpd31338) in ModelSEED biochemistry

formula C10H6O5, charge -2, mass 208.0372; SMILES C=C(Oc1cccc(C(=O)[O-])c1)C(=O)[O-]; InChIKey HGVAHYJMDVROLE-UHFFFAOYSA-L

Synonyms: 3-[(1-Carboxyethenyl)oxy]benzoic acid; 3-[(1-carboxylatovinyl)oxy]benzoate; 3-[(1-carboxyvinyl)-oxy]benzoate

KEGG C20772; MetaCyc CPD-16467; ChEBI 76981

Formed in:
- Chorismate => H2O + 3-[(1-Carboxyvinyl)oxy]benzoate (rxn40410, EC 4.2.1.151)
Consumed in:
- H2O + S-Adenosyl-L-methionine + 3-[(1-Carboxyvinyl)oxy]benzoate => L-Methionine + H+ + H2CO3 + 6-amino-6-deoxyfutalosine (rxn40411, EC 2.5.1.120)